Dinitrophenols
Mus musculus, Comparative Toxicogenomics Database, MeSH D004140

Effects on cell and tissue processes:
- Dinitrophenols results in decreased cell population proliferation, in Macrophages, Cell Line, Tumor (PMID 23227865)
- Aminooxyacetic Acid inhibits the reaction [Dinitrophenols inhibits the reaction [Dihydroxyacetone results in increased glycerol-3-phosphate metabolic process]], in Liver, Hepatocytes, Cells, Cultured (PMID 31974165)
- Aminooxyacetic Acid inhibits the reaction [Dinitrophenols inhibits the reaction [[Dihydroxyacetone results in increased glycerol-3-phosphate metabolic process] which results in increased abundance of alpha-glycerophosphoric acid]], in Liver, Hepatocytes, Cells, Cultured (PMID 31974165)
- Aminooxyacetic Acid inhibits the reaction [Dinitrophenols inhibits the reaction [[Glucose co-treated with Ethanol] results in increased glycerol-3-phosphate metabolic process]], in Liver, Hepatocytes, Cells, Cultured (PMID 31974165)
- Aminooxyacetic Acid inhibits the reaction [Dinitrophenols inhibits the reaction [[[Glucose co-treated with Ethanol] results in increased glycerol-3-phosphate metabolic process] which results in increased abundance of alpha-glycerophosphoric acid]], in Liver, Hepatocytes, Cells, Cultured (PMID 31974165)
- Aminooxyacetic Acid inhibits the reaction [Dinitrophenols inhibits the reaction [Glucose results in increased glycerol-3-phosphate metabolic process]], in Liver, Hepatocytes, Cells, Cultured (PMID 31974165)
- Aminooxyacetic Acid inhibits the reaction [Dinitrophenols inhibits the reaction [[Glucose results in increased glycerol-3-phosphate metabolic process] which results in increased abundance of alpha-glycerophosphoric acid]], in Liver, Hepatocytes, Cells, Cultured (PMID 31974165)
- Dinitrophenols inhibits the reaction [Dihydroxyacetone results in increased glycerol-3-phosphate metabolic process], in Liver, Hepatocytes, Cells, Cultured (PMID 31974165)
- Dinitrophenols inhibits the reaction [[Dihydroxyacetone results in increased glycerol-3-phosphate metabolic process] which results in increased abundance of alpha-glycerophosphoric acid], in Liver, Hepatocytes, Cells, Cultured (PMID 31974165)
- Dinitrophenols inhibits the reaction [[Glucose co-treated with Ethanol] results in increased glycerol-3-phosphate metabolic process], in Liver, Hepatocytes, Cells, Cultured (PMID 31974165)
- Dinitrophenols inhibits the reaction [[[Glucose co-treated with Ethanol] results in increased glycerol-3-phosphate metabolic process] which results in increased abundance of alpha-glycerophosphoric acid], in Liver, Hepatocytes, Cells, Cultured (PMID 31974165)
- Dinitrophenols inhibits the reaction [Glucose results in increased glycerol-3-phosphate metabolic process], in Liver, Hepatocytes, Cells, Cultured (PMID 31974165)
- Dinitrophenols inhibits the reaction [[Glucose results in increased glycerol-3-phosphate metabolic process] which results in increased abundance of alpha-glycerophosphoric acid], in Liver, Hepatocytes, Cells, Cultured (PMID 31974165)
- Dinitrophenols results in increased negative regulation of ATP biosynthetic process, in Liver, Hepatocytes, Cells, Cultured (PMID 31974165)
- [Dinitrophenols results in increased negative regulation of ATP biosynthetic process] which results in increased abundance of Carbon Dioxide, in Liver, Hepatocytes, Cells, Cultured (PMID 31974165)
- Dinitrophenols affects phosphate ion homeostasis, in Liver, Hepatocytes, Cells, Cultured (PMID 31974165)
- [Dinitrophenols affects phosphate ion homeostasis] which results in increased abundance of Phosphates, in Liver, Hepatocytes, Cells, Cultured (PMID 31974165)
